Text mining of the figure suggests these Homo sapiens genes: MAF, NQO1, KEAP1
Text mining of the figure suggests these Mus musculus genes: Maf, Nqo1, 106821731, Keap1

Caption: Activation of Nrf2 with ROS or electrophiles, and expression of Phase II enzyme genes and antioxidant stress protein genes via ARE/EpRE. Under non-stressed conditions, the transcription factor Nrf2 is constitutively degraded by binding to Keap1. ROS or electrophilic attack leads to the dissociation of Nrf2 from Keap1. Activated Nrf2 protein is then translocated into the nucleus and many genes encoding detoxifying and antioxidant enzymes are expressed. ROS: reactive oxygen species, ARE: antioxidant response element, EpRE: electrophile responsive element, GST: glutathione S-transferase, NQO1: NAD(P)H quinone dehydrogenase 1, HO-1: heme oxygenase-1, MSP23: macrophage 23-kDa stress protein.
Paper: Potential of NRF2 Pathway in Preventing Developmental and Reproductive Toxicity of Fine Particles. Ying-Ji Li, et al. Front Toxicol. 2021;3:710225. PMC8915851, F1
Pathway figure: Of NRF2 Pathway in Preventing Developmental and Reproductive Toxicity of Fine Particles
